Heme A biosynthesis in Rhodopseudomonas palustris (strain BisB5)

Class: Porphyrin-containing compound metabolism

Sub-pathway: heme A from heme O
Step 1 of 1: Heme A synthase, gene ctaA (RPD_2701), UniProt Q136Q9, EC 1.17.99.9
  Fe(II)-heme o + 2 A + H2O => Fe(II)-heme a + 2 AH2 [RHEA:63388]
  Cofactors: heme b
  Location: Cell membrane; Multi-pass membrane protein
  Function: Catalyzes the conversion of heme O to heme A by two successive hydroxylations of the methyl group at C8. The first hydroxylation forms heme I, the second hydroxylation results in an unstable dihydroxymethyl group, which spontaneously dehydrates, resulting in the formyl group of heme A.
  Evidence for the pathway: by sequence model
